neoabietic acid biosynthesis

Organisms with evidence: Abies grandis, Pinus taeda, Picea abies
Source: PlantCyc 17.0

Identifier: PWY-5413
Pathway class: Resin Acid Biosynthesis
Part of: superpathway of diterpene resin acids biosynthesis
Expected taxonomic range: Pinidae
References: PMID 11337413, 15911762, 16497345, 8053674, 17082986, 11269960, 11105567, 16848519, 10748716, 11112547, 8135873, 9428161, 9335345

Summary:
General Information: Oleoresin (also simply termed 'resin' or 'pitch') is a viscous secretion common in coniferous trees, which is involved in the chemical and physical defense of conifers against predators (such as bettles and fungal pathogens). The accumulated resin is released upon tissue injury and/or produced at the site of infestation (for review, see [PMID 11337413]). The predator is killed, encased in resin and expelled from the bore point of entry (a process called 'pitching out'). This process has the dual function of killing and expelling the predator, but also to form a physical barrier around the wound through evaporation of the oleoresin turpentine which allows the resin acids to seal the wound. Oleoresin is composed in roughly equal parts of volatile turpentine (a mixture of monoterpenes and sesquiterpenes) and rosin (also known as diterpene resin acids). The exact composition of turpentine and rosin varies from one conifer species to the next, as well as depending on the resin-producing tissue analyzed [PMID 11337413]. The main constituents of these fractions have been regrouped in the following pathways: superpathway of oleoresin turpentine biosynthesis and superpathway of diterpene resin acids biosynthesis. Concerning this pathway: Diterpene resin acids (DRAs) are major constituents of conifer oleoresin. They play important roles in conifer defense against insects (e.g. bark boring beetle) and microbial pathogens. DRAs are usually classified into two main categories: abietanes and pimaranes. Abietane-type diterpenes have been known to possess a variety of biological activities, such as antibacterial, cardiovascular [PMID 11105567], antioxidant [PMID 16848519] and aldose reductase and α-glucosidase inhibitory activities [PMID 10748716]. DRAs of the abietane family, characterized by the perhydrophenanthrene-type tricyclic ring structure of normal absolute configuration (C10 β-methyl) with an isopropyl group at C13 of the C ring, are the principal constituents of the rosin fraction of grand fir (Abies grandis) oleoresin [PMID 11112547]. Pimarene-type diterpenes have been involved in a variety of biological processes: inhibition of platelet formation [PMID 8135873], antimicrobial activity [PMID 9428161], or anti-inflammatory agents [PMID 9428161] (for review, see [PMID 8135873]). Neoabietic acid, an abietane-type DRA, is one of the principal resin acids [PMID 17082986, 11269960]. Neoabietic acid purified from rosin shows a strong dose-related cytotoxicity when tested on human polymorphonuclear leukocytes (PMN cells) and human gingival fibroblasts [PMID 9335345]. This effect was inhibited by increased zinc concentrations. In addition, neoabietic acid (CTCM189) was shown to act as an inhibitor of the autoimmune reaction in murine EAE neoabietic acid (CTCM189) as an inhibitor of the autoimmune reaction in murine EAE. This compound isomerizes mostly to abietic acid (82%) and some palustric acid (13%). The formation of this acid involves the formation of the abietane skeleton via cyclization of the diterpenoid precursor geranylgeranyl pyrophosphate. This cyclization occurs via the formation of the intermediate (+)-copalyl pyrophosphate and is followed by the stepwise oxidation of the C18 methyl group of the derived olefin neoabietadiene. Several levopimaradiene/abietadiene synthases have been identified, which, in addition to abieta-7,13-diene and levopimaradiene, can produce a variety of other olefins including neoabietadiene [PMID 8798524, 15310829, 16497345]. The mechanism of oxidation of neoabietadiene to neoabietic acid is thought to resembles that of the oxidation of ent-kaurene to ent-kaur-16-en-19-oate and that ent-kaur-16-en-19-oate to gibberellin A12 (see gibberellin A₁₂ biosynthesis) in which a single multifunctional enzyme (ent-kaurene oxidase) catalyze the consecutive oxidation steps. An enzyme catalyzing those steps remains to be identified.

Reactions in order:
1. geranylgeranyl pyrophosphate => (+)-copalyl pyrophosphate (EC 5.5.1.12; RXN-4861)
   enzyme: (+)-copalyl diphosphate synthase [Picea abies], encoded by TPS-Iso; evidence: PMID 15310829. Note: A cDNA encoding a diterpene synthase was isolated from seedlings of Picea abies L. Karst. The gene was heterologously expressed into E. coli where it was shown to encode for a protein able to catalyze the conversion of geranylgeranyl pyrophosphate (GGPP)) into (+)-isopimara-7,15-diene [PMID 15310829].
   enzyme: (+)-copalyl diphosphate synthase [Abies grandis], encoded by gg-agi; evidence: PMID 8798524, 8053674. Note: An enzyme with abietadiene synthase activity was isolated from Grand Fir pine stems (Abies grandis). A cDNA clone was isolated from the stem tissue of Grand fir saplings using internal digestion fragments of the enzyme. The cDNA cloned and expressed into E. coli where was to encode a single, bifunctional enzyme that carries out the protonation-initiated cyclization (followed by a methyl migration) of geranylgeranyl pyrophosphate to (+)-copalyl pyrophosphate and the ionizatrion-initiated cyclization of (+)-copalyl pyrophosphate to abieta-7,13-diene.
   enzyme: copalyl diphosphate synthase [Salvia fruticosa], encoded by CDS; evidence: PMID 20333525, 26020634. Note: The CDS gene was identified by searching an EST database prepared from a cDNA library constructed from Salvia fruticosa leaf trichome total RNA for potential diterpene synthases. The gene showed homology to the family of copalyl diphosphate synthases. The highly conserved aspartate-rich DxDD motif, which is required for the protonation-dependent cyclization of GGDP, is present in the gene. The predicted mature version of the gene, lacking a putative chloroplast targeting peptide, was cloned with a His tag and expressed in Escherichia coli. The recombinant protein was affinity purified and incubated with GGDP, and GC-MS analysis identified the dephosphorylated product as as copalol, indicating CDS encodes a EC 5.5.1.12, copalyl diphosphate synthase.
   enzyme: ent-copalyl diphosphate synthase [Selaginella moellendorffii], encoded by CPSKSL1; evidence: PMID 21751328. Note: CPSKSL1 encodes a bifunctional enzyme that catalyzes the bicyclization of GGPP to (-)-ent-copalyl diphosphate as well as the downstream formation of a labdane-type diterpene (13E)-labda-7,13-dien-15-ol. Although the biological function of this enzyme has not yet been studied and the presence of (13E)-labda-7,13-dien-15-ol has not been confirmed in Selaginella, this compound has been found in other plant species including Nicotiana setchellii and Cistus incanus.
   enzyme: (+)-copalyl diphosphate synthase [Pinus taeda], encoded by TPS-LAS; evidence: PMID 15911762, 16497345. Note: A (-)-methyl jasmonate-inducible cDNA was isolated from loblolly pine sapling stems. The gene was heterologously expressed into E. coli where it was shown to encode for a protein able to catalyze the conversion of geranylgeranyl pyrophosphate (GGPP)) into abieta-7,13-diene. In addition to abietadiene, this enzyme converts GGPP into three more diterpenes: levopimaradiene, neoabietadiene and palustradiene. The former is in fact the prevalent product (45.5%), followed by abietadiene (27.6%), neoabietadiene (22.4%) and palustradiene (4.5%).
   enzyme: ent-copalyl diphosphate synthase [Selaginella moellendorffii], encoded by MDS; evidence: PMID 22027823. Note: MDS encodes a bifunctional enzyme that first catalyzes the isomerization of GGPP to (-)-ent-copalyl diphosphate followed by the production of the diterpene miltiradiene.
   enzyme: (+)-copalyl diphosphate synthase [Picea abies], encoded by TPS-LAS; evidence: PMID 15310829. Note: A cDNA encoding a diterpene synthase was isolated from seedlings of Picea abies L. Karst. The gene was heterologously expressed into E. coli where it was shown to encode for a protein able to catalyze the conversion of geranylgeranyl pyrophosphate (GGPP)) into abieta-7,13-diene [PMID 15310829]. In addition to abietadiene, this enzyme converts GGPP into three more diterpenes: levopimaradiene, neoabietadiene and palustradiene. The former is in fact the slightly prevalent product (36.5%), followed by abietadiene (32.1%), neoabietadiene (23.2%) and palustradiene (8.1%). Removal of the transit peptide does not improve expression in E. coli. In fact, the full-length clone has the highest diterpene synthase activity.
2. (+)-copalyl pyrophosphate => neoabietadiene + pyrophosphate (EC 4.2.3.132; RXN-8512)
   enzyme: neoabietadiene synthase [Pinus taeda], encoded by TPS-LAS; evidence: PMID 15911762, 16497345. Note: A (-)-methyl jasmonate-inducible cDNA was isolated from loblolly pine sapling stems. The gene was heterologously expressed into E. coli where it was shown to encode for a protein able to catalyze the conversion of geranylgeranyl pyrophosphate (GGPP)) into abieta-7,13-diene. In addition to abietadiene, this enzyme converts GGPP into three more diterpenes: levopimaradiene, neoabietadiene and palustradiene. The former is in fact the prevalent product (45.5%), followed by abietadiene (27.6%), neoabietadiene (22.4%) and palustradiene (4.5%).
   enzyme: neoabietadiene synthase [Picea abies], encoded by TPS-LAS; evidence: PMID 15310829. Note: A cDNA encoding a diterpene synthase was isolated from seedlings of Picea abies L. Karst. The gene was heterologously expressed into E. coli where it was shown to encode for a protein able to catalyze the conversion of geranylgeranyl pyrophosphate (GGPP)) into abieta-7,13-diene [PMID 15310829]. In addition to abietadiene, this enzyme converts GGPP into three more diterpenes: levopimaradiene, neoabietadiene and palustradiene. The former is in fact the slightly prevalent product (36.5%), followed by abietadiene (32.1%), neoabietadiene (23.2%) and palustradiene (8.1%). Removal of the transit peptide does not improve expression in E. coli. In fact, the full-length clone has the highest diterpene synthase activity.
3. H+ + neoabietadiene + NADPH + dioxygen => neoabietadienol + NADP+ + H2O (EC 1.14.13; RXN-8519)
   no enzyme is linked to this step in the database
4. H+ + neoabietadienol + NADPH + dioxygen => neoabietadiene-diol + NADP+ + H2O (EC 1.14.13; RXN-8520)
   no enzyme is linked to this step in the database
5. neoabietadiene-diol => neoabietadienal + H2O (RXN-8521; spontaneous)
6. neoabietadienal + NADPH + dioxygen => neoabietic acid + NADP+ + H2O (EC 1.14.13; RXN-8522)
   no enzyme is linked to this step in the database

Genes (6): TPS-Iso, gg-agi, CDS, CPSKSL1, TPS-LAS, MDS
